# C1x-C2x:*-*:C1z+C2y-C8y+C2y; C1z-C8y:C1a-*:C1x+C2y+N1y-C2x+C8y+N4y; C2x-C1x:*-*:C2y+C2y-C2y+C8y; C2y-C1y:*-*:C1b+C1z+C2y-C1b+C1z+C2y
KEGG reaction class RC02049 (atom-type changes at the reaction centre, the different atoms and the matched atoms)

Substrate-product pairs
* Cobalt-precorrin 4 / Cobalt-precorrin 5A

Reactions
* Cobalt-precorrin 4 + S-Adenosyl-L-methionine <=> Cobalt-precorrin 5A + S-Adenosyl-L-homocysteine (R05810)

Pathways
* Porphyrin metabolism (rn00860)
* Metabolic pathways (rn01100)
* Biosynthesis of cofactors (rn01240)

Orthologs
* precorrin-4/cobalt-precorrin-4 C11-methyltransferase [EC:2.1.1.133 2.1.1.271] (K05936)
